Possible Homo sapiens genes, matched automatically to the figure's text: NFKBIA, IKBKG, CHUK, TRAF2, CD40LG, CSNK2A1, CSNK2B, IKBKB, CSNK2A2, MAPK11, TNF, RELB, MAPK12, MAPK13, MAPK14

Caption: TNF-α is shown as a representative inducer of the canonical pathway. In this pathway, TNF receptor 1 recruits and activates IKK to form a signaling complex through TNF receptor associated death domain (TRADD), RIP, and TRAF2. IKK then phosphorylates IκB, which leads to IκB ubiquitination and degradation in the proteasome. Subsequently, the NF-κB complex (p65/p50) migrates to the nucleus and activates gene transcription. In the non-canonical pathway (represented by CD40L), NIK-mediated IKKα activation triggers the processing of p100 to create p52. Then the NF-κB complex (p52/RelB) moves to the nucleus to activate gene transcription. In the atypical pathway such as that activated by UV, IKK-independent mechanisms are involved in IκB phosphorylation.
Paper: The NF-κB activation pathways, emerging molecular targets for cancer prevention and therapy. Yong Lin, et al. Expert Opin Ther Targets. ;14(1):45-55. PMC3043547, Figure 1
Pathway figure: NFKB activation pathways, emerging molecular targets for cancer prevention and therapy
